Pathway figure: The metabolic pathway influenced by maternal Saccharomyces boulardii supplementation during gestation and lactation that could explain enhanced growth in offspring
Paper: Maternal oral supplementation with Saccharomyces boulardii I-1079 during gestation and early lactation impacts the early growth rate and metabolic profile of newborn puppies. Ilyas Bendahmane, et al. Front Nutr. 2025;12(NA). PMC11903263, F9

Caption: Schematic overview of the metabolic pathway influenced by maternal Saccharomyces boulardii supplementation during gestation and lactation that could explain enhanced growth in offspring. The metabolites involved in the synthesis of glutamate by transaminations and deaminations are represented in gray and the glutamate-proline-growth axis in the blue rectangle
